A glycan

Properties
* Mass: 1514.3
* Composition: (2,5-Anhydro-Man)1 (GlcA)4 (GlcN)1 (GlcNAc)2 (S)1

This glycan is (2,5-Anhydro-Man)1 (GlcA)4 (GlcN)1 (GlcNAc)2 (S)1.
KEGG glycan G12069

Cross-references
* CCSD
* :
* 30549
